A compound

Properties
  Formula: C26H32F2O7
  Exact mass: 494.2116
  Mol weight: 494.52

This compound is Fluocinonide.
KEGG compound C07007

Comment
  Same as: D00325

Cross-references
  CAS: 356-12-7
  PubChem: 9220
